DISC1 (disrupted in schizophrenia 1)
Signalling relations curated in SPIKE. Organism: Homo sapiens.

Interacts with: COL6A2 (Y2H) [PMID 17145710]; CRNKL1 (Y2H) [PMID 17043677, 17145710]; SH3BP5 (Y2H) [PMID 17043677, 17145710]; RANBP9 (Y2H) [PMID 12812986, 17145710]; DPYSL2 (Y2H) [PMID 17043677, 17145710]; DPYSL3 (Y2H) [PMID 17043677, 17145710]; SPTBN4 (Y2H) [PMID 12812986, 17145710]; SNX6 (Y2H) [PMID 17145710]; DMD (Y2H) [PMID 17145710]; DYNC1H1 (Y2H) [PMID 17043677, 17145710]; PPP4R1 (Y2H) [PMID 17145710]; MATR3 (Y2H) [PMID 17043677, 17145710]; ARIH2 (Y2H) [PMID 17043677, 17145710]; IFT54 (Y2H) [PMID 12812986, 17145710]; EEF2 (Y2H) [PMID 17043677, 17145710]; KALRN (Y2H) [PMID 17043677, 17145710]; HERC2 (Y2H) [PMID 17145710]; MEMO1 (Y2H) [PMID 17043677, 17145710]; FBP2 (Y2H) [PMID 17043677]; ITSN1 (Y2H) [PMID 12812986, 17145710]; DCTN1 (Y2H) [PMID 17043677, 17145710]; CEP57L1 (Y2H) [PMID 17043677, 17145710]; ACTG1 (Y2H) [PMID 17043677]; PCNX4 (Y2H) [PMID 17145710]; TNIK (Y2H) [PMID 17145710]
Interacts with: EXOC7 (Y2H) [PMID 17043677, 17145710]; RABGAP1 (Y2H) [PMID 17145710]; TIAM2 (Y2H) [PMID 17145710]; FRYL (Y2H) [PMID 17043677, 17145710]; TFIP11 (Y2H) [PMID 17145710]; DCTN2 (Y2H) [PMID 17043677, 17145710]; AGTPBP1 (Y2H) [PMID 17145710]; CEP63 (Y2H) [PMID 17145710]; MYH7 (Y2H) [PMID 12812986, 17145710]; ACTN2 (IP) [PMID 16713569]; CLU (Y2H) [PMID 17043677]; SYNE1 (Y2H) [PMID 12812986, 17145710]; TUBB (Y2H) [PMID 17043677, 17145710]; SMARCE1 (Y2H) [PMID 17043677, 17145710]; SPTAN1 (Y2H) [PMID 14623284, 17145710]; SPTBN1 (Y2H) [PMID 17043677, 17145710]; PGK1 (Y2H) [PMID 17043677, 17145710]; CEP170 (Y2H) [PMID 17043677, 17145710]; PPM1E (Y2H) [PMID 17043677, 17145710]; SRGAP2 (Y2H) [PMID 17043677, 17145710]; ZNF197 (Y2H) [PMID 17043677, 17145710]; TRIO (Y2H) [PMID 17145710]; NDEL1 (Y2H) [PMID 12812986, 17145710]; PDE4B (Y2H) [PMID 17043677, 17145710]; GNB1 (Y2H) [PMID 17145710]
Interacts with: GNPTAB (Y2H) [PMID 17043677, 17145710]; PCNT (Y2H) [PMID 15094396, 17145710]; DNAJC7 (Y2H) [PMID 17043677, 17145710]; TUBB2A (Y2H) [PMID 17145710]; TUBG1 (Y2H) [PMID 12812986, 17145710]; PAFAH1B1 (Y2H) [PMID 17043677, 17145710]; UTRN (Y2H) [PMID 17043677]; CCDC24 (Y2H) [PMID 17145710]; CDK5RAP3 (Y2H) [PMID 17043677, 17145710]; GRB10 (Y2H) [PMID 17043677]; MACF1 (Y2H) [PMID 17043677, 17145710]; NUP160 (Y2H) [PMID 17145710]; ATF7IP (Y2H) [PMID 12812986, 17145710]; MYT1L (Y2H) [PMID 17145710]; KIFAP3 (Y2H) [PMID 17043677, 17145710]; XRN2 (Y2H) [PMID 17145710]; RASSF7 (Y2H) [PMID 12812986, 17145710]; KIF3A (Y2H) [PMID 17145710]; ATF4 (Y2H) [PMID 17145710]; ROGDI (Y2H) [PMID 17145710]; YWHAZ (Y2H) [PMID 17145710]; YWHAE (Y2H) [PMID 17145710]; IMMT (Y2H) [PMID 17043677, 17145710]; YWHAQ (Y2H) [PMID 17145710]; ZNF365 (Y2H) [PMID 17043677, 17145710]
Interacts with: CEP126 (Y2H) [PMID 17145710]; XPNPEP1 (Y2H) [PMID 17043677, 17145710]; ACTB (Y2H) [PMID 17145710]; SMC2 (Y2H) [PMID 17043677, 17145710]; EXOC1 (Y2H) [PMID 17043677, 17145710]; RTRAF (Y2H) [PMID 17043677, 17145710]; OLFM1 (Y2H) [PMID 17043677, 17145710]; GPRASP2 (Y2H) [PMID 17145710]; STX18 (Y2H) [PMID 17145710]; RAD21 (Y2H) [PMID 17043677, 17145710]; ATF5 (Y2H) [PMID 12812986, 17145710]; CCDC136 (Y2H) [PMID 17043677]; PPP5C (Y2H) [PMID 17043677, 17145710]; FBXO41 (Y2H) [PMID 17145710]; BICD1 (Y2H) [PMID 17145710]; AKAP9 (Y2H) [PMID 17043677, 17145710]; DST (Y2H) [PMID 17145710]; TUBB4B (Y2H) [PMID 17043677]; EIF3H (Y2H) [PMID 12812986, 17145710]; TNKS (Y2H) [PMID 17043677, 17145710]; CDC5L (Y2H) [PMID 17043677, 17145710]; SPARCL1 (Y2H) [PMID 17043677, 17145710]; MPPED1 (Y2H) [PMID 17043677, 17145710]; ATF2 (Y2H) [PMID 12812986]; MAP1A (Y2H) [PMID 12812986, 17145710]
Interacts with: CCDC88A (Y2H) [PMID 17043677, 17145710]; ANKHD1 (Y2H) [PMID 17145710]; KIF3C (Y2H) [PMID 17145710]